Molecular mechanism underlying the NFKB signaling pathway regulated HIBD progression
NF-κB signaling pathway inhibition suppresses hippocampal neuronal apoptosis and cognitive impairment via RCAN1 in neonatal rats with hypoxic-ischemic brain damage. Hua Fang, et al. Cell Cycle. 2019;18(9):1001-1018. PMC6527272, F10

Molecular mechanism underlying the NF-κB signaling pathway regulated HIBD progression. The NF-κB signaling pathway is activated in HIBD rats. Activation of the NF-κB signaling pathway promotes RCAN1 expression, which increased the neuronal apoptosis and aggravated the cognitive impairment in HIBD rats.

Possible Homo sapiens genes, matched automatically to the figure's text: NFKB1, NFKB2, REL, RELA, RELB, CHUK, IKBKG, IKBKB, RCAN1
